PHOR-MONOMER (cpd29482) in ModelSEED biochemistry

Formed in:
- PHOB-MONOMER + PHOSPHO-PHOR <=> PHOR-MONOMER + PHOSPHO-PHOB (rxn28063)
Consumed in:
- ATP + PHOR-MONOMER <=> ADP + PHOSPHO-PHOR (rxn28066)